Relations of Homo sapiens MAP3K20 in PhosphoSitePlus, through Pathway Commons

MAP3K20 controls phosphorylation of CHEK2 [PMID 10744722, 10973490, 11025670, 11085506, 11096068, 11390408 and 198 more]; H3C1 [PMID 11441012, 12082625, 12686604, 15010460, 15681610, 15684425 and 37 more]; H3C10 [PMID 11441012, 12082625, 12686604, 15010460, 15681610, 15684425 and 37 more]; H3C11 [PMID 11441012, 12082625, 12686604, 15010460, 15681610, 15684425 and 37 more]; H3C12 [PMID 11441012, 12082625, 12686604, 15010460, 15681610, 15684425 and 37 more]; H3C2 [PMID 11441012, 12082625, 12686604, 15010460, 15681610, 15684425 and 37 more]; H3C3 [PMID 11441012, 12082625, 12686604, 15010460, 15681610, 15684425 and 37 more]; H3C4 [PMID 11441012, 12082625, 12686604, 15010460, 15681610, 15684425 and 37 more]; H3C6 [PMID 11441012, 12082625, 12686604, 15010460, 15681610, 15684425 and 37 more]; H3C7 [PMID 11441012, 12082625, 12686604, 15010460, 15681610, 15684425 and 37 more]; H3C8 [PMID 11441012, 12082625, 12686604, 15010460, 15681610, 15684425 and 37 more].